NFS1 (NFS1 nitrogen fixation 1 homolog (S. cerevisiae))
Signalling relations curated in SPIKE. Organism: Homo sapiens.

- Interacts with: ABL1 [PMID 17474147]; SLK [PMID 17474147]; GRB2 [PMID 17474147]; FYN [PMID 17474147]; MTTP [PMID 17474147]